MNXR175928: RXN-11131.c

Reaction: gypenoside XVII (MNXM11742) + beta-D-glucose (MNXM1364060) = (20S)-ginsenoside Rb1 (MNXM726318) + H2O (WATER)
Mass and charge balanced.
Compounds:
- gypenoside XVII (MNXM11742; chebi:77155), C48H82O18, charge 0, SMILES CC(C)=CCC[C@](C)(O[C@@H]1O[C@H](CO[C@@H]2O[C@H](CO)[C@@H](O)[C@H](O)[C@H]2O)[C@@H](O)[C@H](O)[C@H]1O)[C@H]1CC[C@]2(C)[C@@H]1[C@H](O)C[C@@H]1[C@@]3(C)CC[C@H](O[C@@H]4O[C@H](CO)[C@@H](O)[C@H](O)[C@H]4O)C(C)(C)[C@@H]3CC[C@]12C
- beta-D-glucose (MNXM1364060; chebi:15903), C6H12O6, charge 0, SMILES OC[C@H]1O[C@@H](O)[C@H](O)[C@@H](O)[C@@H]1O
- (20S)-ginsenoside Rb1 (MNXM726318; chebi:67989), C54H92O23, charge 0, SMILES CC(C)=CCC[C@](C)(O[C@@H]1O[C@H](CO[C@@H]2O[C@H](CO)[C@@H](O)[C@H](O)[C@H]2O)[C@@H](O)[C@H](O)[C@H]1O)[C@H]1CC[C@]2(C)[C@@H]1[C@H](O)C[C@@H]1[C@@]3(C)CC[C@H](O[C@@H]4O[C@H](CO)[C@@H](O)[C@H](O)[C@H]4O[C@@H]4O[C@H](CO)[C@@H](O)[C@H](O)[C@H]4O)C(C)(C)[C@@H]3CC[C@]12C
- H2O (WATER; mnx:WATER), H2O, charge 0, SMILES [H]O[H]

The same reaction in each source database:
- ModelSEED rxn21422 (RXN-11131.c): H2O + ginsenoside Rb1 = beta-D-Glucose + gypenoside XVII
